Pathway figure: Exercise-induced transcription of the Pgc-1A gene in skeletal muscle
Paper: Functional interaction of regulatory factors with the Pgc-1α promoter in response to exercise by in vivo imaging. Takayuki Akimoto, et al. Am J Physiol Cell Physiol. 2008 Jul;295(1):C288-C292. PMC2493547, F4

Caption: Model for exercise-induced transcription of the Pgc-1α gene in skeletal muscle. Increased neuromuscular activities elicit signals leading to activation of the p38 MAPK pathway and transcriptional upregulation of the Pgc-1α gene through ATF2 (, ) and MEF2 (, ). Activation of the p38 MAPK pathway can also promote Pgc-1α transcription by inhibiting p160 and derepressing PGC-1α protein function (), exerting a positive regulation of Pgc-1α gene transcription through MEF2 (, ). In parallel, exercise also promotes Pgc-1α transcription through PKD/HDAC5-mediated derepression of MEF2 function (). These signaling-transcription coupling cascades integrate contractile and metabolic cues from neuromuscular activity to control expression of the Pgc-1α gene in skeletal muscle adaptation. Regulatory factors/cis elements, the functional role of which has been tested and confirmed in the present study, are shown as gray boxes with solid lines. Other relevant regulatory factors that were not investigated in the present study are shown as open boxes with dashed lines.
